PD-1/PD-L1 axis inhibits T cell activation, proliferation, and survival and cytotoxic secretion within cancer cell
PD-1/PD-L1 pathway: current researches in cancer. Yanyan Han, et al. Am J Cancer Res. 2020;10(3):727-742. PMC7136921, Figure 1

The PD-1/PD-L1 axis inhibits T cell activation, proliferation, and survival and cytotoxic secretion within cancer cell.

Possible Homo sapiens genes, matched automatically to the figure's text: CD274, PDCD1LG2, PDCD1
